Riboflavin biosynthesis in Chlorobium chlorochromatii (strain CaD3)

Class: Cofactor biosynthesis

Sub-pathway: riboflavin from 2-hydroxy-3-oxobutyl phosphate and 5-amino-6-(D-ribitylamino)uracil
Step 1 of 2: 6,7-dimethyl-8-ribityllumazine synthase, gene ribH (Cag_0132), UniProt Q3AUB5, EC 2.5.1.78
  (2S)-2-hydroxy-3-oxobutyl phosphate + 5-amino-6-(D-ribitylamino)uracil = 6,7-dimethyl-8-(1-D-ribityl)lumazine + phosphate + 2 H2O + H(+) [RHEA:26152]
  Function: Catalyzes the formation of 6,7-dimethyl-8-ribityllumazine by condensation of 5-amino-6-(D-ribitylamino)uracil with 3,4-dihydroxy-2-butanone 4-phosphate. This is the penultimate step in the biosynthesis of riboflavin.
  Evidence for the pathway: by sequence model
